Relations of Homo sapiens RNR1 in Comparative Toxicogenomics Database, through Pathway Commons

RNR1 is affected by N-methyl-4-phenylpyridinium [PMID 36858342]; aristolochic acid A [PMID 33212167]; benzo[a]pyrene [PMID 25690898]; perfluorooctane-1-sulfonic acid [PMID 27153767]; perfluorooctanoic acid [PMID 36326898]; valproic acid [PMID 29501571].